SLC47A2 (Homo sapiens): relations recorded in Comparative Toxicogenomics Database
This database curates links between chemicals and genes. Its gene-to-gene pairs are inferred by rule, often only because both genes are linked to the same chemical, so the cited papers may not show a direct effect.

SLC47A2 catalyses a step that precedes the step catalysed by MTF1 [PMID 26529669, 27871888].
SLC47A2 changes the state of A1BG [PMID 23896426, 27871888]; A2M [PMID 23896426, 27871888]; AFM [PMID 23896426, 27871888]; AGT [PMID 23896426, 27871888]; ALB [PMID 17274600, 23896426, 27871888]; AMBP [PMID 23896426, 27871888]; APCS [PMID 23896426, 27871888]; APOA1 [PMID 23896426, 27871888]; APOA2 [PMID 23896426, 27871888]; APOA4 [PMID 23896426, 27871888]; APOB [PMID 23896426, 27871888]; APOE [PMID 23896426, 27871888]; APP [PMID 16266835, 27871888]; AZGP1 [PMID 23896426, 27871888]; B2M [PMID 22995156, 27871888, 33857584]; BCL2L1 [PMID 10970901, 27871888]; BGLAP [PMID 27871888, 31756223]; BID [PMID 10970901, 15531508, 22419765, 24001450, 27871888]; C1QB [PMID 23896426, 27871888]; C1QC [PMID 23896426, 27871888]; C1R [PMID 23896426, 27871888]; C1S [PMID 23896426, 27871888]; C3 [PMID 23896426, 27871888]; C4B [PMID 23896426, 27871888]; C4BPA [PMID 23896426, 27871888].
SLC47A2 changes the state of C5 [PMID 23896426, 27871888]; C8G [PMID 23896426, 27871888]; CALML5 [PMID 23896426, 27871888]; CASP1 [PMID 22419765, 32968928]; CASP12 [PMID 19442655, 22419765, 27871888, 37300854]; CASP3 [PMID 16785314, 16809017, 18037221, 19442655, 19466539, 20153348 and 50 more]; CASP7 [PMID 21906609, 22419765, 24001450, 27871888, 37300854]; CASP9 [PMID 19442655, 27871888, 29115570]; CCND1 [PMID 24015267, 27871888]; CCNE1 [PMID 20839231, 27871888]; CDH1 [PMID 27871888]; CDK1 [PMID 20839231, 27871888]; CDKN1A [PMID 20839231, 27871888]; CFB [PMID 23896426, 27871888]; CFH [PMID 23896426, 27871888]; CFI [PMID 23896426, 27871888]; CLU [PMID 23896426, 27871888]; CP [PMID 23896426, 27871888]; CXCL12 [PMID 24015267, 27871888]; CXCL8 [PMID 16385087, 22419765, 24001450, 27871888]; DCD [PMID 23896426, 27871888]; DSG1 [PMID 23896426, 27871888]; DSP [PMID 23896426, 27871888]; EGFR [PMID 27871888, 31468104]; EPAS1 [PMID 27871888, 35504338].
SLC47A2 changes the state of EPO [PMID 10866824, 27871888]; ESR1 [PMID 10770491, 11751618, 21829690, 22132214, 22419765, 24001450 and 3 more]; F11 [PMID 23896426, 27871888]; F12 [PMID 23896426, 27871888]; F2 [PMID 23896426, 27871888]; F5 [PMID 23896426, 27871888]; FCN3 [PMID 23896426, 27871888]; FN1 [PMID 23896426, 27871888]; FOS [PMID 24015267, 27871888]; FTL [PMID 16790936, 27871888]; GADD45A [PMID 22419765, 25469469]; GC [PMID 23896426, 27871888]; GSN [PMID 23896426, 27871888]; HBA1 [PMID 23896426, 27871888]; HBA2 [PMID 23896426, 27871888]; HBB [PMID 23896426, 27871888]; HIF1A [PMID 10866824, 27871888, 35504338]; HMGB1 [PMID 22419765, 24001450, 25412314, 27871888]; HMOX1 [PMID 17244614, 27871888]; HP [PMID 23896426, 27871888]; HPR [PMID 23896426, 27871888]; HPX [PMID 23896426, 27871888]; HRG [PMID 23896426, 27871888]; HRNR [PMID 23896426, 27871888]; HSF1 [PMID 16460681, 17244614, 27871888].
SLC47A2 changes the state of HSPA1A [PMID 16460681, 17244614, 27871888]; IGF1 [PMID 9648927, 27871888]; IGF1R [PMID 9648927, 27871888]; IGF2 [PMID 9648927, 27871888]; IGFALS [PMID 23896426, 27871888]; IGH [PMID 23896426, 27871888]; IGHA1 [PMID 23896426, 27871888]; IGHG1 [PMID 23896426, 27871888]; IGHG4 [PMID 23896426, 27871888]; IGHM [PMID 23896426, 27871888]; IGK [PMID 23896426, 27871888]; IGKV3-20 [PMID 23896426, 27871888]; IGKV3D-15 [PMID 23896426, 27871888]; IGL [PMID 23896426, 27871888]; IGLV3-21 [PMID 23896426, 27871888]; IL10 [PMID 27871888, 36094808]; IL18 [PMID 27871888, 34510229]; IL1B [PMID 22419765, 26881113, 27871888, 28484287, 29611404, 32968928 and 6 more]; IL2 [PMID 27871888, 36094808]; IL4 [PMID 27871888, 36094808]; IL6 [PMID 16385087, 21172416, 22419765, 24001450, 27871888, 34481870 and 3 more]; INS [PMID 15531508, 22419765, 24001450, 27871888, 31555879]; ITIH1 [PMID 23896426, 27871888]; ITIH2 [PMID 23896426, 27871888]; ITIH4 [PMID 23896426, 27871888].
SLC47A2 changes the state of JCHAIN [PMID 23896426, 27871888]; JUN [PMID 22419765, 24015267, 25469469, 27871888]; JUP [PMID 23896426, 27871888]; KCNA1 [PMID 25792741, 27989701, 28629854, 32305507]; KCNMA1 [PMID 21413024, 27989701, 28629854, 32305507]; KCNMB1 [PMID 21413024, 27989701, 28629854, 32305507]; KLKB1 [PMID 23896426, 27871888]; KNG1 [PMID 23896426, 27871888]; KRT1 [PMID 23896426, 27871888]; KRT10 [PMID 23896426, 27871888]; KRT14 [PMID 23896426, 27871888]; KRT16 [PMID 23896426, 27871888]; KRT17 [PMID 23896426, 27871888]; KRT2 [PMID 23896426, 27871888]; KRT5 [PMID 23896426, 27871888]; KRT6A [PMID 23896426, 27871888]; KRT6B [PMID 23896426, 27871888]; KRT6C [PMID 23896426, 27871888]; KRT78 [PMID 23896426, 27871888]; KRT9 [PMID 23896426, 27871888]; LBP [PMID 23896426, 27871888]; LRG1 [PMID 23896426, 27871888]; MAP3K1 [PMID 10737593, 22419765]; MAPT [PMID 22419765, 25402454]; MMP2 [PMID 20590612, 22419765, 24001450, 27871888, 31468104].
SLC47A2 changes the state of MMP9 [PMID 20049202, 22626610, 27871888, 33422613]; MST1 [PMID 23896426, 27871888]; MT-ND1 [PMID 9452319, 22419765]; MT1A [PMID 8924612, 20329713, 22242602, 27871888]; MT2A [PMID 11087412, 15698955, 27871888]; MT3 [PMID 11087412, 11994011, 12220637, 15461142, 15698955, 15755312 and 3 more]; MTF1 [PMID 22057392, 27871888, 28507149]; MYC [PMID 24015267, 27871888]; NR1I2 [PMID 22419765, 24001450, 27871888, 33049310]; NR3C1 [PMID 2298732, 27871888]; OGG1 [PMID 15760895, 27871888]; ORM1 [PMID 23896426, 27871888]; ORM2 [PMID 23896426, 27871888]; PARP1 [PMID 16785314, 19433269, 20946892, 22419765, 23741317, 24001450 and 15 more]; PIP [PMID 23896426, 27871888]; PON1 [PMID 23896426, 27871888]; POU5F1 [PMID 22132214, 22419765, 24001450, 27871888]; PPBP [PMID 23896426, 27871888]; PRL [PMID 21664031, 22419765, 24001450, 27871888]; PTK2 [PMID 11181820, 12111836, 12523938, 15033169, 15254339, 15531508 and 57 more]; PZP [PMID 23896426, 27871888]; RAF1 [PMID 10737593, 22419765]; RIPK1 [PMID 22419765, 24001450, 25412314, 27871888]; RIPK3 [PMID 22419765, 24001450, 25412314, 27871888]; S100A7 [PMID 23896426, 27871888].
SLC47A2 changes the state of SELENOP [PMID 23896426, 27871888]; SERPINA1 [PMID 23896426, 27871888]; SERPINA3 [PMID 23896426, 27871888]; SERPINA4 [PMID 23896426, 27871888]; SERPINA5 [PMID 23896426, 27871888]; SERPIND1 [PMID 23896426, 27871888]; SERPINE1 [PMID 27871888, 33952801]; SERPING1 [PMID 23896426, 27871888]; SLC5A1 [PMID 20073493, 27871888]; SLC6A3 [PMID 17250655, 22419765]; SLC6A4 [PMID 16272152, 27871888]; SNCA [PMID 19287320, 22419765, 23754278]; SOD1 [PMID 16440303, 27871888]; SP1 [PMID 15760895, 20073493, 24015267, 27871888]; SQSTM1 [PMID 22419765, 26409479]; SRC [PMID 27871888, 31468104]; SREBF2 [PMID 22419765, 24001450, 27871888, 29499335]; TF [PMID 23896426, 27871888]; TNF [PMID 18700057, 20105457, 22419765, 26881113, 27871888, 28484287 and 9 more]; TP53 [PMID 10531375, 27871888, 35504338]; TTR [PMID 23896426, 27871888]; VEGFA [PMID 21425301, 27871888]; VTN [PMID 23896426, 27871888]; XAF1 [PMID 27871888, 28507149]; XPA [PMID 10783332, 17512921, 27871888].
SLC47A2 has its expression controlled by ESR2; TGFB1 [PMID 30165855].
SLC47A2 is affected by 17beta-estradiol [PMID 20404318, 23019147, 30165855]; 2,3,7,8-tetrachlorodibenzodioxine [PMID 20106945, 33387578]; 2-Ethyl-1,3-hexanediol [PMID 22419765]; 2-palmitoylglycerol [PMID 37199045]; 3-[[oxo(pyridin-4-yl)methyl]hydrazo]-N-(phenylmethyl)propanamide [PMID 22419765]; Atropine [PMID 22419765]; BKM120 [PMID 36139627]; Clonidine [PMID 22419765]; Guanfacine [PMID 22419765]; N-methyl-4-phenylpyridinium [PMID 22419765]; NMN zwitterion [PMID 22419765]; Nicotine [PMID 22419765]; Ondansetron [PMID 21599003, 24001450]; Ranitidine [PMID 22419765]; Tramadol [PMID 22419765]; Verapamil [PMID 22419765, 27989701, 28629854, 31364238]; agmatine [PMID 22419765]; amantadine [PMID 22419765]; amiloride [PMID 22419765]; amitriptyline [PMID 28629854]; benzo[a]pyrene [PMID 20106945, 27901495]; bis(2-ethylhexyl) phthalate [PMID 31163220]; bisphenol A [PMID 31601247]; cadmium atom [PMID 27871888]; caffeine [PMID 22419765].
SLC47A2 is affected by cannabidiol [PMID 33244087]; chloramphenicol [PMID 22419765]; cimetidine [PMID 21599003, 27871888]; cinchonidine [PMID 22419765]; cinchonine [PMID 22419765]; clothianidin [PMID 31364238]; creatinine [PMID 22419765]; cyclosporin A [PMID 20106945]; famotidine [PMID 22419765]; fulvestrant [PMID 31601247]; genistein [PMID 23019147]; guanidine [PMID 22419765]; histamine [PMID 22419765]; imiquimod [PMID 22419765]; ketoconazole [PMID 22419765]; lead(0) [PMID 28903495]; metformin [PMID 22419765]; midodrine [PMID 22419765]; naloxone [PMID 22419765]; nickel atom [PMID 24768652, 25583101]; paracetamol [PMID 29067470]; paraquat [PMID 22419765]; phenformin [PMID 22419765]; phentolamine [PMID 22419765]; procainamide [PMID 22419765].
SLC47A2 is affected by proguanil [PMID 22419765]; propranolol [PMID 22419765]; pyrimethamine [PMID 22419765, 32305507]; quinidine [PMID 22419765]; quinine [PMID 22419765]; scopolamine [PMID 22419765]; serotonin [PMID 22419765]; silicon dioxide [PMID 25895662]; sotorasib [PMID 36139627]; sulfadimethoxine [PMID 22419765]; sulfamerazine [PMID 22419765]; tacrine [PMID 22419765]; tetraethylammonium [PMID 22419765]; ticlopidine [PMID 22419765]; titanium dioxide [PMID 34973136]; trametinib [PMID 36139627]; trichlormethiazide [PMID 22419765]; trimethoprim [PMID 22419765]; tyramine [PMID 22419765]; valproic acid [PMID 29154799]; zafirlukast [PMID 21599003].